The DUF350 domain-containing (DUF350) Family (TC 9.B.358)

Transporter Classification Database family. Class 9: Incompletely Characterized Transport Systems; subclass 9.B: Putative transport proteins. 12 transport systems.

9.B.358.1.1  DUF350 domain-containing protein of 280 aas and 8 TMSs in a 1 + 2 + 2 + 2 + 1 TMS arrangement.
Example: DUF350 protein of Desulfatibacillum aliphaticivorans
Protein: WP_012609935.1 - Length: - Desulfatibacillum aliphaticivorans

9.B.358.1.2  Uncharacterized DUF350 domain protein of 64 aas and 2 TMSs, corresponding to TMSs 1 - 2 and 5 - 6 in the protein listed under TC# 9.B.358.1.1.
Example: UP of Orenia marismortui
Protein: WP_018247595.1 - DUF350 domain-containing protein - Orenia marismortui - 2 TMS

9.B.358.1.3  DUF350 domain-containing protein of 131 aas and 4 TMSs in a 1 + 2 + 1 TMS arrangement.
Example: DUF350 protein of Planomicrobium koreense
Protein: WP_135504377.1 - DUF350 domain-containing protein - Planomicrobium koreense - 4 TMS

9.B.358.1.4  DUF350 protein of 4 TMSs in a 1 + 2 + 1 TMS arrangement.
Example: DUF350 protein of E. coli
Protein: WP_064577942.1 - DUF350 domain-containing protein - Escherichia coli - 4 TMS

9.B.358.1.5  Uncharacterized DUF350 protein of 161 aas and 4 TMSs in a 1 + 2 + 1 TMS arrangement.
Example: UP of Methanophagales archaeon
Protein: RCV65184.1 - putative membrane protein YjfL, UPF0719 family - Methanophagales archaeon - 4 TMS

9.B.358.1.6  Uncharacterized DUF350 protein of 334 aas with an N-terminal hydrophilic domain followed by a C-terminal 4 TMS hydrophobic domain.
Example: UP of Aneurinibacillus aneurinilyticus
Protein: ERI08822.1 - hypothetical protein HMPREF0083_03104 - Aneurinibacillus aneurinilyticus ATCC 12856 - 4 TMS

9.B.358.1.7  Uncharacterized DUF350 protein of 165 aas and 4 TMSs.
Example: UP of Methanoregulaceae archaeon (sediment metagenome)
Protein: RPI37220.1 - DUF350 domain-containing protein - Methanoregulaceae archaeon - 4 TMS

9.B.358.1.8  DUF350 protein of 145 aas and 4 TMSs
Example: UF350 protein of Streptomyces sp. CB03234
Protein: WP_073755856.1 - DUF350 domain-containing protein - Streptomyces sp. CB03234 - 4 TMS

9.B.358.1.9  Uncharacterized DUF350 domain protein of 71 aas and 2 TMSs
Example: UP of Flavobacterium circumlabens
Protein: WP_132032335.1 - DUF350 domain-containing protein - Flavobacterium circumlabens - 2 TMS

9.B.358.1.10  Uncharacterized DUF350 protein of 80 aas and 2 TMSs.
Example: UP of Verrucomicrobia bacterium (freshwater metagenome)
Protein: RFC49500.1 - Uncharacterized membrane protein YjfL, UPF0719 family - Verrucomicrobia bacterium - 2 TMS

9.B.358.1.11  Uncharacterized DUF350 protein of 68 aas and 2 TMSs
Example: UP of Herpetosiphon
Protein: WP_054534348.1 - MULTISPECIES: DUF350 domain-containing protein - Herpetosiphon - 2 TMS

9.B.358.1.12  Uncharacterized DUF350 domain protein of 283 aas and 8 TMSs
Example: UP of Sorangium cellulosum
Protein: WP_061612958.1 - DUF350 domain-containing protein - Sorangium cellulosum - 7 TMS